Genome-Wide Analysis of Alternative Splicing and Non-Coding RNAs Reveal Complicated Transcriptional Regulation in Cannabis sativa L.
Genome-Wide Analysis of Alternative Splicing and Non-Coding RNAs Reveal Complicated Transcriptional Regulation in Cannabis sativa L. Bin Wu, et al. Int J Mol Sci. 2021 Nov;22(21):11989. PMC8584933, F2

Proposed fatty acid biosynthetic pathway in C. sativa []. PDHC: pyruvate dehydrogenase complex; ACCase: acetyl-CoA carboxylase; MCAAT: malonyl-CoA: ACP transacylase; KAS: β-ketoacyl-ACP synthase; KAR: β-ketoacyl-ACP reductase; HAD: hydroxyacyl-ACP dehydrase; EAR: enoyl-ACP reductase; SAD: stearoyl-ACP desaturase; FAD6: oleate desaturase (chloroplast-type); FAD7/8: linoleate desaturase (chloroplast-type); FATA/B: acyl-ACP thioesterase A/B; PCH: palmitoyl-CoA hydrolase.

Text mining of the figure suggests these Homo sapiens genes: MDH1, HSD17B12, HADH, POLR3A, OXSM
